Vehicle Emissions (part 12 of 15)
Homo sapiens, Comparative Toxicogenomics Database, MeSH D001335

- TGFA protein affects the reaction [Vehicle Emissions results in increased secretion of TGFA protein] (PMID 24555532)
- [Vehicle Emissions co-treated with Lipopolysaccharides] results in decreased expression of TGFB1 protein (PMID 11737050)
- [Vehicle Emissions results in increased abundance of Particulate Matter] which results in decreased expression of TGFB2 mRNA (PMID 38156290)
- [Allergens co-treated with Vehicle Emissions] results in increased expression of TGFBI mRNA (PMID 27283384)
- [Vehicle Emissions results in increased abundance of Particulate Matter] which results in decreased expression of TGM1 mRNA (PMID 36877189)
- 2-methyl-2H-pyrazole-3-carboxylic acid (2-methyl-4-o-tolylazophenyl)amide inhibits the reaction [Vehicle Emissions results in decreased expression of THAP7 mRNA] (PMID 28655636)
- 2-methyl-2H-pyrazole-3-carboxylic acid (2-methyl-4-o-tolylazophenyl)amide inhibits the reaction [Vehicle Emissions results in decreased expression of THAP9-AS1 mRNA] (PMID 28655636)
- [Vehicle Emissions results in increased abundance of Particulate Matter] which affects the expression of THOC6 mRNA (PMID 36877189)
- [Vehicle Emissions results in increased abundance of Particulate Matter] which results in increased expression of THRA mRNA (PMID 36877189)
- [Vehicle Emissions results in increased abundance of Particulate Matter] which results in decreased expression of TIAL1 mRNA (PMID 36877189)
- [Vehicle Emissions results in increased abundance of Particulate Matter] which results in decreased expression of TIGAR mRNA (PMID 36877189)
- [Vehicle Emissions results in increased abundance of Particulate Matter] which results in increased expression of TIMM9 mRNA (PMID 36877189)
- [Vehicle Emissions results in increased abundance of Particulate Matter] which results in increased secretion of TIMP1 protein (PMID 29716632)
- [[Vehicle Emissions results in increased abundance of Soot] co-treated with [Air Pollutants results in increased abundance of [Sulfur Dioxide co-treated with Nitrogen Dioxide]]] results in increased expression of TIMP1 mRNA (PMID 35736886)
- [Vehicle Emissions results in increased abundance of Particulate Matter] which results in increased expression of TIMP2 mRNA (PMID 36877189)
- [Vehicle Emissions results in increased abundance of Particulate Matter] which results in increased expression of TIPARP mRNA (PMID 36877189, 38156290)
- [Vehicle Emissions results in increased abundance of Particulate Matter] which results in decreased expression of TJAP1 mRNA (PMID 36877189)
- [Vehicle Emissions results in increased abundance of Particulate Matter] which affects the expression of TK2 mRNA (PMID 36877189)
- [Vehicle Emissions results in increased abundance of Particulate Matter] which results in decreased expression of TLCD3A mRNA (PMID 36877189)
- [Vehicle Emissions results in increased abundance of Particulate Matter] which results in increased expression of TLR2 mRNA (PMID 29716632)
- [Vehicle Emissions analog co-treated with Poly I-C] results in increased expression of TLR3 mRNA (PMID 16399790)
- [Vehicle Emissions analog co-treated with Poly I-C] results in increased expression of TLR3 protein (PMID 16399790)
- [Vehicle Emissions results in increased abundance of Particulate Matter] which results in increased expression of TLR4 mRNA (PMID 29716632)
- [Vehicle Emissions results in increased abundance of Particulate Matter] which results in decreased expression of TM9SF1 mRNA (PMID 36877189)
- [Vehicle Emissions results in increased abundance of Particulate Matter] which results in decreased expression of TM9SF4 mRNA (PMID 36877189)
- [Vehicle Emissions results in increased abundance of Particulate Matter] which results in increased expression of TMEM106C mRNA (PMID 36877189)
- [Vehicle Emissions results in increased abundance of Particulate Matter] which results in decreased expression of TMEM123 mRNA (PMID 36877189)
- [Vehicle Emissions results in increased abundance of Particulate Matter] which results in decreased expression of TMEM131L mRNA (PMID 36877189)
- 2-methyl-2H-pyrazole-3-carboxylic acid (2-methyl-4-o-tolylazophenyl)amide inhibits the reaction [Vehicle Emissions results in decreased expression of TMEM161A mRNA] (PMID 28655636)
- 2-methyl-2H-pyrazole-3-carboxylic acid (2-methyl-4-o-tolylazophenyl)amide inhibits the reaction [Vehicle Emissions results in increased expression of TMEM25 mRNA] (PMID 28655636)
- [Vehicle Emissions results in increased abundance of Particulate Matter] which results in decreased expression of TMEM25 mRNA (PMID 36877189)
- [Vehicle Emissions results in increased abundance of Particulate Matter] which results in increased expression of TMEM254 mRNA (PMID 36877189)
- [Vehicle Emissions results in increased abundance of Particulate Matter] which affects the expression of TMEM259 mRNA (PMID 36877189)
- 2-methyl-2H-pyrazole-3-carboxylic acid (2-methyl-4-o-tolylazophenyl)amide inhibits the reaction [Vehicle Emissions results in increased expression of TMEM278 mRNA] (PMID 28655636)
- [Vehicle Emissions results in increased abundance of Particulate Matter] which results in decreased expression of TMEM51 mRNA (PMID 36877189)
- [Vehicle Emissions results in increased abundance of Particulate Matter] which affects the expression of TMEM59 mRNA (PMID 36877189)
- 2-methyl-2H-pyrazole-3-carboxylic acid (2-methyl-4-o-tolylazophenyl)amide inhibits the reaction [Vehicle Emissions results in increased expression of TMEM98 mRNA] (PMID 28655636)
- [Vehicle Emissions results in increased abundance of Particulate Matter] which results in increased expression of TMPRSS13 mRNA (PMID 36877189)
- [Vehicle Emissions results in increased abundance of Particulate Matter] which results in increased expression of TMUB2 mRNA (PMID 36877189)
- 2-methyl-2H-pyrazole-3-carboxylic acid (2-methyl-4-o-tolylazophenyl)amide inhibits the reaction [Vehicle Emissions results in decreased expression of TNF mRNA] (PMID 28655636)
- Acetylcysteine inhibits the reaction [Vehicle Emissions results in increased expression of TNF mRNA] (PMID 24224404)
- Acetylcysteine inhibits the reaction [Vehicle Emissions results in increased expression of TNF protein] (PMID 24224404)
- [Air Pollutants results in increased abundance of Vehicle Emissions] which results in increased expression of TNF mRNA (PMID 35150043)
- [Ascorbic Acid co-treated with neohesperidin co-treated with pycnogenols co-treated with Tocopherols co-treated with Hyaluronic Acid] inhibits the reaction [[Air Pollutants results in increased abundance of Vehicle Emissions] which results in increased expression of TNF mRNA] (PMID 35150043)
- caffeic acid phenethyl ester inhibits the reaction [Vehicle Emissions results in increased expression of TNF mRNA] (PMID 24224404)
- caffeic acid phenethyl ester inhibits the reaction [Vehicle Emissions results in increased expression of TNF protein] (PMID 24224404)
- [Lipopolysaccharides co-treated with Vehicle Emissions] results in decreased expression of TNF protein (PMID 22345648)
- Polymyxin B inhibits the reaction [Vehicle Emissions results in increased secretion of TNF protein] (PMID 18406506)
- TNF gene SNP results in increased susceptibility to [[Vehicle Emissions results in increased abundance of Air Pollutants] which results in increased abundance of Nitrogen Dioxide] (PMID 29624745)
- [Vehicle Emissions analog co-treated with Dermatophagoides pteronyssinus antigen p 1] results in increased expression of TNF mRNA (PMID 10919993)
- [Vehicle Emissions analog co-treated with Dermatophagoides pteronyssinus antigen p 1] results in increased secretion of TNF protein (PMID 10919993)
- [Vehicle Emissions co-treated with Ozone] results in decreased expression of TNF protein (PMID 27058360)
- [Vehicle Emissions results in increased abundance of Particulate Matter] which results in increased expression of TNF mRNA (PMID 28013216, 29716632)
- [Vehicle Emissions results in increased abundance of Soot] which results in increased expression of TNF mRNA (PMID 35736886)
- [Allergens co-treated with Vehicle Emissions] results in decreased expression of TNFAIP3 mRNA (PMID 27283384)
- [Vehicle Emissions results in increased abundance of Particulate Matter] which results in increased expression of TNFAIP8 mRNA (PMID 36877189)
- oxidized-L-alpha-1-palmitoyl-2-arachidonoyl-sn-glycero-3-phosphorylcholine promotes the reaction [Vehicle Emissions affects the expression of TNFRSF10B mRNA] (PMID 17655762)
- Vehicle Emissions promotes the reaction [oxidized-L-alpha-1-palmitoyl-2-arachidonoyl-sn-glycero-3-phosphorylcholine affects the expression of TNFRSF10B mRNA] (PMID 17655762)
- [Allergens co-treated with Vehicle Emissions] results in increased expression of TNFRSF13C mRNA (PMID 27283384)
- [Allergens co-treated with Vehicle Emissions] results in increased expression of TNFRSF1B mRNA (PMID 27283384)
- [Allergens co-treated with Vehicle Emissions] results in increased expression of TNFSF12 mRNA (PMID 27283384)
- 2-methyl-2H-pyrazole-3-carboxylic acid (2-methyl-4-o-tolylazophenyl)amide inhibits the reaction [Vehicle Emissions results in decreased expression of TNFSF14 mRNA] (PMID 28655636)
- Acetylcysteine inhibits the reaction [Vehicle Emissions results in increased expression of TNFSF4 mRNA] (PMID 20974985)
- TSLP protein affects the reaction [Vehicle Emissions results in increased expression of TNFSF4 mRNA] (PMID 20974985)
- [Vehicle Emissions results in increased abundance of Particulate Matter] which results in increased expression of TNIK mRNA (PMID 36877189)
- 2-methyl-2H-pyrazole-3-carboxylic acid (2-methyl-4-o-tolylazophenyl)amide inhibits the reaction [Vehicle Emissions results in increased expression of TNIP1 mRNA] (PMID 28655636)
- [Vehicle Emissions results in increased abundance of Particulate Matter] which results in increased expression of TNKS1BP1 mRNA (PMID 36877189)
- [Vehicle Emissions results in increased abundance of Particulate Matter] which results in decreased expression of TNNI2 mRNA (PMID 38156290)
- [Vehicle Emissions results in increased abundance of Particulate Matter] which results in increased expression of TNPO2 mRNA (PMID 36877189)
- 2-methyl-2H-pyrazole-3-carboxylic acid (2-methyl-4-o-tolylazophenyl)amide inhibits the reaction [Vehicle Emissions results in increased expression of TOM1L2 mRNA] (PMID 28655636)
- [Vehicle Emissions results in increased abundance of Particulate Matter] which results in increased expression of TOMM40 mRNA (PMID 36877189)
- [Vehicle Emissions results in increased abundance of Particulate Matter] which results in decreased expression of TP53 mRNA (PMID 36877189)
- [Vehicle Emissions results in increased abundance of Particulate Matter] which results in increased expression of TP53 protein (PMID 28013216, 34852269)
- oxidized-L-alpha-1-palmitoyl-2-arachidonoyl-sn-glycero-3-phosphorylcholine promotes the reaction [Vehicle Emissions affects the expression of TP53BP2 mRNA] (PMID 17655762)
- Vehicle Emissions promotes the reaction [oxidized-L-alpha-1-palmitoyl-2-arachidonoyl-sn-glycero-3-phosphorylcholine affects the expression of TP53BP2 mRNA] (PMID 17655762)
- [Vehicle Emissions results in increased abundance of Particulate Matter] which results in increased expression of TP63 mRNA (PMID 36877189)
- [Vehicle Emissions results in increased abundance of Particulate Matter] which results in decreased expression of TPCN1 mRNA (PMID 36877189)
- [Vehicle Emissions results in increased abundance of Particulate Matter] which affects the expression of TPI1 mRNA (PMID 36877189)
- [Vehicle Emissions results in increased abundance of Particulate Matter] which results in decreased expression of TPM1 mRNA (PMID 36877189)
- [Vehicle Emissions results in increased abundance of Nitrogen Dioxide] which results in decreased methylation of TPO gene (PMID 27448387)
- [Vehicle Emissions results in increased abundance of Nitrogen Dioxide] which results in increased expression of TPO mRNA (PMID 27448387)
- oxidized-L-alpha-1-palmitoyl-2-arachidonoyl-sn-glycero-3-phosphorylcholine promotes the reaction [Vehicle Emissions affects the expression of TPP1 mRNA] (PMID 17655762)
- Vehicle Emissions promotes the reaction [oxidized-L-alpha-1-palmitoyl-2-arachidonoyl-sn-glycero-3-phosphorylcholine affects the expression of TPP1 mRNA] (PMID 17655762)
- oxidized-L-alpha-1-palmitoyl-2-arachidonoyl-sn-glycero-3-phosphorylcholine promotes the reaction [Vehicle Emissions affects the expression of TPST1 mRNA] (PMID 17655762)
- Vehicle Emissions promotes the reaction [oxidized-L-alpha-1-palmitoyl-2-arachidonoyl-sn-glycero-3-phosphorylcholine affects the expression of TPST1 mRNA] (PMID 17655762)
- [Vehicle Emissions results in increased abundance of Particulate Matter] which results in increased expression of TRABD mRNA (PMID 36877189)
- [Allergens co-treated with Vehicle Emissions] results in increased expression of TRAF1 mRNA (PMID 27283384)
- [Allergens co-treated with Vehicle Emissions] results in decreased expression of TRAF4 mRNA (PMID 27283384)
- 2-methyl-2H-pyrazole-3-carboxylic acid (2-methyl-4-o-tolylazophenyl)amide inhibits the reaction [Vehicle Emissions results in increased expression of TRAPPC3 mRNA] (PMID 28655636)
- 2-methyl-2H-pyrazole-3-carboxylic acid (2-methyl-4-o-tolylazophenyl)amide inhibits the reaction [Vehicle Emissions results in increased expression of TRAPPC9 mRNA] (PMID 28655636)
- oxidized-L-alpha-1-palmitoyl-2-arachidonoyl-sn-glycero-3-phosphorylcholine promotes the reaction [Vehicle Emissions affects the expression of TRIB3 mRNA] (PMID 17655762)
- Vehicle Emissions promotes the reaction [oxidized-L-alpha-1-palmitoyl-2-arachidonoyl-sn-glycero-3-phosphorylcholine affects the expression of TRIB3 mRNA] (PMID 17655762)
- [Vehicle Emissions results in increased abundance of Particulate Matter] which results in decreased expression of TRIM14 mRNA (PMID 36877189)
- [Vehicle Emissions results in increased abundance of Particulate Matter] which results in increased expression of TRIM16L mRNA (PMID 38156290)
- [Vehicle Emissions results in increased abundance of Particulate Matter] which affects the expression of TRIM2 mRNA (PMID 36877189)
- [Vehicle Emissions results in increased abundance of Particulate Matter] which results in decreased expression of TRIM34 mRNA (PMID 36877189)
- [Vehicle Emissions results in increased abundance of Particulate Matter] which results in increased expression of TRIM8 mRNA (PMID 36877189)
- [Vehicle Emissions results in increased abundance of Particulate Matter] which results in decreased expression of TRMT1 mRNA (PMID 36877189)
- 2-methyl-2H-pyrazole-3-carboxylic acid (2-methyl-4-o-tolylazophenyl)amide inhibits the reaction [Vehicle Emissions results in increased expression of TRMT10B mRNA] (PMID 28655636)
- Vehicle Emissions binds to and results in increased activity of TRPA1 protein (PMID 21591660)
- [Vehicle Emissions results in increased activity of TRPA1 protein] which results in increased import of Calcium (PMID 30945539)
- [Vehicle Emissions results in increased abundance of Particulate Matter] which results in increased expression of TRPM4 mRNA (PMID 36877189)
- TRPV1 gene SNP affects the susceptibility to [Vehicle Emissions results in increased abundance of Particulate Matter] (PMID 26599707)
- [Vehicle Emissions results in increased abundance of Particulate Matter] which results in increased expression of TRRAP mRNA (PMID 36877189)
- [Vehicle Emissions results in increased abundance of Particulate Matter] which results in increased expression of TSC2 mRNA (PMID 36877189)
- oxidized-L-alpha-1-palmitoyl-2-arachidonoyl-sn-glycero-3-phosphorylcholine promotes the reaction [Vehicle Emissions affects the expression of TSC22D3 mRNA] (PMID 17655762)
- Vehicle Emissions promotes the reaction [oxidized-L-alpha-1-palmitoyl-2-arachidonoyl-sn-glycero-3-phosphorylcholine affects the expression of TSC22D3 mRNA] (PMID 17655762)
- 2-methyl-2H-pyrazole-3-carboxylic acid (2-methyl-4-o-tolylazophenyl)amide inhibits the reaction [Vehicle Emissions results in increased expression of TSEN15 mRNA] (PMID 28655636)
- 2-methyl-2H-pyrazole-3-carboxylic acid (2-methyl-4-o-tolylazophenyl)amide inhibits the reaction [Vehicle Emissions results in increased expression of TSFM mRNA] (PMID 28655636)
- oxidized-L-alpha-1-palmitoyl-2-arachidonoyl-sn-glycero-3-phosphorylcholine promotes the reaction [Vehicle Emissions affects the expression of TSG101 mRNA] (PMID 17655762)
- Vehicle Emissions promotes the reaction [oxidized-L-alpha-1-palmitoyl-2-arachidonoyl-sn-glycero-3-phosphorylcholine affects the expression of TSG101 mRNA] (PMID 17655762)
- Acetylcysteine inhibits the reaction [Vehicle Emissions results in increased expression of TSLP mRNA] (PMID 18049884)
- [Vehicle Emissions results in increased abundance of Particulate Matter] which results in increased expression of TSNARE1 mRNA (PMID 36877189)
- [Vehicle Emissions results in increased abundance of Particulate Matter] which results in decreased expression of TSPAN3 mRNA (PMID 36877189)
- 2-methyl-2H-pyrazole-3-carboxylic acid (2-methyl-4-o-tolylazophenyl)amide inhibits the reaction [Vehicle Emissions results in decreased expression of TSPAN4 mRNA] (PMID 28655636)
- [Vehicle Emissions results in increased abundance of Particulate Matter] which affects the expression of TST mRNA (PMID 36877189)
- [Vehicle Emissions results in increased abundance of Particulate Matter] which results in increased expression of TTC14 mRNA (PMID 36877189)
- [Vehicle Emissions results in increased abundance of Particulate Matter] which results in increased expression of TTC8 mRNA (PMID 36877189)
- [Vehicle Emissions results in increased abundance of Particulate Matter] which results in increased expression of TTN mRNA (PMID 36877189)
- [Vehicle Emissions results in increased abundance of Particulate Matter] which results in increased expression of TTPAL mRNA (PMID 36877189)
- [Vehicle Emissions results in increased abundance of Particulate Matter] which results in decreased expression of TUBGCP6 mRNA (PMID 36877189)
- 2-methyl-2H-pyrazole-3-carboxylic acid (2-methyl-4-o-tolylazophenyl)amide inhibits the reaction [Vehicle Emissions results in decreased expression of TWF1 mRNA] (PMID 28655636)
- [Vehicle Emissions results in increased abundance of Particulate Matter] which results in increased expression of TWIST1 mRNA (PMID 30010986)
- 2-methyl-2H-pyrazole-3-carboxylic acid (2-methyl-4-o-tolylazophenyl)amide inhibits the reaction [Vehicle Emissions results in increased expression of TXLNGY mRNA] (PMID 28655636)
- [Vehicle Emissions results in increased abundance of Particulate Matter] which results in decreased expression of TXN2 mRNA (PMID 36877189)
- [[Vehicle Emissions results in decreased abundance of Particulate Matter] which co-treated with Allergens] results in increased expression of TYMS mRNA (PMID 38851342)
- [[Vehicle Emissions results in increased abundance of Particulate Matter] which co-treated with Allergens] results in increased expression of TYMS mRNA (PMID 38851342)
- oxidized-L-alpha-1-palmitoyl-2-arachidonoyl-sn-glycero-3-phosphorylcholine promotes the reaction [Vehicle Emissions affects the expression of UBAP1 mRNA] (PMID 17655762)
- Vehicle Emissions promotes the reaction [oxidized-L-alpha-1-palmitoyl-2-arachidonoyl-sn-glycero-3-phosphorylcholine affects the expression of UBAP1 mRNA] (PMID 17655762)
- [Vehicle Emissions results in increased abundance of Particulate Matter] which results in increased expression of UBAP1 mRNA (PMID 36877189)
- 2-methyl-2H-pyrazole-3-carboxylic acid (2-methyl-4-o-tolylazophenyl)amide inhibits the reaction [Vehicle Emissions results in increased expression of UBE2F mRNA] (PMID 28655636)
- [Vehicle Emissions results in increased abundance of Particulate Matter] which results in decreased expression of UBE2I mRNA (PMID 36877189)
- oxidized-L-alpha-1-palmitoyl-2-arachidonoyl-sn-glycero-3-phosphorylcholine promotes the reaction [Vehicle Emissions affects the expression of UBE2L3 mRNA] (PMID 17655762)
- Vehicle Emissions promotes the reaction [oxidized-L-alpha-1-palmitoyl-2-arachidonoyl-sn-glycero-3-phosphorylcholine affects the expression of UBE2L3 mRNA] (PMID 17655762)
- 2-methyl-2H-pyrazole-3-carboxylic acid (2-methyl-4-o-tolylazophenyl)amide inhibits the reaction [Vehicle Emissions results in decreased expression of UBE2V1 mRNA] (PMID 28655636)
- [Vehicle Emissions results in increased abundance of Particulate Matter] which results in increased expression of UBE4B mRNA (PMID 36877189)
- 2-methyl-2H-pyrazole-3-carboxylic acid (2-methyl-4-o-tolylazophenyl)amide inhibits the reaction [Vehicle Emissions results in decreased expression of UBL7 mRNA] (PMID 28655636)
- 2-methyl-2H-pyrazole-3-carboxylic acid (2-methyl-4-o-tolylazophenyl)amide inhibits the reaction [Vehicle Emissions results in decreased expression of UBN1 mRNA] (PMID 28655636)
- UBQLN1 protein results in decreased susceptibility to Vehicle Emissions (PMID 28315615)
- oxidized-L-alpha-1-palmitoyl-2-arachidonoyl-sn-glycero-3-phosphorylcholine promotes the reaction [Vehicle Emissions affects the expression of UBR4 mRNA] (PMID 17655762)
- Vehicle Emissions promotes the reaction [oxidized-L-alpha-1-palmitoyl-2-arachidonoyl-sn-glycero-3-phosphorylcholine affects the expression of UBR4 mRNA] (PMID 17655762)
- 2-methyl-2H-pyrazole-3-carboxylic acid (2-methyl-4-o-tolylazophenyl)amide inhibits the reaction [Vehicle Emissions results in decreased expression of UBR5-DT mRNA] (PMID 28655636)
- [Vehicle Emissions results in increased abundance of Particulate Matter] which results in decreased expression of UBXN1 mRNA (PMID 36877189)
- [Vehicle Emissions results in increased abundance of Particulate Matter] which results in increased expression of UGP2 mRNA (PMID 36877189)
- oxidized-L-alpha-1-palmitoyl-2-arachidonoyl-sn-glycero-3-phosphorylcholine promotes the reaction [Vehicle Emissions affects the expression of ULBP2 mRNA] (PMID 17655762)
- Vehicle Emissions promotes the reaction [oxidized-L-alpha-1-palmitoyl-2-arachidonoyl-sn-glycero-3-phosphorylcholine affects the expression of ULBP2 mRNA] (PMID 17655762)
- [Vehicle Emissions results in increased abundance of Particulate Matter] which results in increased expression of UNC5D mRNA (PMID 38156290)
- oxidized-L-alpha-1-palmitoyl-2-arachidonoyl-sn-glycero-3-phosphorylcholine promotes the reaction [Vehicle Emissions affects the expression of UPF2 mRNA] (PMID 17655762)
- Vehicle Emissions promotes the reaction [oxidized-L-alpha-1-palmitoyl-2-arachidonoyl-sn-glycero-3-phosphorylcholine affects the expression of UPF2 mRNA] (PMID 17655762)
- [Vehicle Emissions results in increased abundance of Particulate Matter] which results in increased expression of UQCRC2 protein (PMID 37832483)
- oxidized-L-alpha-1-palmitoyl-2-arachidonoyl-sn-glycero-3-phosphorylcholine promotes the reaction [Vehicle Emissions affects the expression of USP1 mRNA] (PMID 17655762)
- Vehicle Emissions promotes the reaction [oxidized-L-alpha-1-palmitoyl-2-arachidonoyl-sn-glycero-3-phosphorylcholine affects the expression of USP1 mRNA] (PMID 17655762)
- 2-methyl-2H-pyrazole-3-carboxylic acid (2-methyl-4-o-tolylazophenyl)amide inhibits the reaction [Vehicle Emissions results in increased expression of USP10 mRNA] (PMID 28655636)
- oxidized-L-alpha-1-palmitoyl-2-arachidonoyl-sn-glycero-3-phosphorylcholine promotes the reaction [Vehicle Emissions affects the expression of USP14 mRNA] (PMID 17655762)
- Vehicle Emissions promotes the reaction [oxidized-L-alpha-1-palmitoyl-2-arachidonoyl-sn-glycero-3-phosphorylcholine affects the expression of USP14 mRNA] (PMID 17655762)
- [Vehicle Emissions results in increased abundance of Particulate Matter] which results in decreased expression of USP20 mRNA (PMID 36877189)
- oxidized-L-alpha-1-palmitoyl-2-arachidonoyl-sn-glycero-3-phosphorylcholine promotes the reaction [Vehicle Emissions affects the expression of USP22 mRNA] (PMID 17655762)
- Vehicle Emissions promotes the reaction [oxidized-L-alpha-1-palmitoyl-2-arachidonoyl-sn-glycero-3-phosphorylcholine affects the expression of USP22 mRNA] (PMID 17655762)
- [Vehicle Emissions results in increased abundance of Particulate Matter] which affects the expression of USP22 mRNA (PMID 36877189)
- [Vehicle Emissions results in increased abundance of Particulate Matter] which results in decreased expression of USP33 mRNA (PMID 36877189)
- [Air Pollutants, Occupational results in increased abundance of Vehicle Emissions] which results in increased expression of USP34 mRNA (PMID 27809917)
- 2-methyl-2H-pyrazole-3-carboxylic acid (2-methyl-4-o-tolylazophenyl)amide inhibits the reaction [Vehicle Emissions results in decreased expression of USP8 mRNA] (PMID 28655636)
- oxidized-L-alpha-1-palmitoyl-2-arachidonoyl-sn-glycero-3-phosphorylcholine promotes the reaction [Vehicle Emissions affects the expression of USPL1 mRNA] (PMID 17655762)
- Vehicle Emissions promotes the reaction [oxidized-L-alpha-1-palmitoyl-2-arachidonoyl-sn-glycero-3-phosphorylcholine affects the expression of USPL1 mRNA] (PMID 17655762)
- [Vehicle Emissions results in increased abundance of Particulate Matter] which results in decreased expression of VARS2 mRNA (PMID 36877189)
- 2-methyl-2H-pyrazole-3-carboxylic acid (2-methyl-4-o-tolylazophenyl)amide inhibits the reaction [Vehicle Emissions results in decreased expression of VASH1-AS1 mRNA] (PMID 28655636)
- alpha-Tocopherol inhibits the reaction [Vehicle Emissions results in increased expression of VCAM1 protein] (PMID 22313677)
- BAY 11-7085 inhibits the reaction [Vehicle Emissions results in increased expression of VCAM1 protein] (PMID 22313677)
- cobaltiprotoporphyrin promotes the reaction [Vehicle Emissions analog results in increased expression of VCAM1 mRNA] (PMID 25620054)
- tin protoporphyrin IX promotes the reaction [Vehicle Emissions analog results in increased expression of VCAM1 mRNA] (PMID 25620054)
- [Vehicle Emissions results in increased abundance of Particulate Matter] which results in increased expression of VCAM1 mRNA (PMID 28013216)
- 2-methyl-2H-pyrazole-3-carboxylic acid (2-methyl-4-o-tolylazophenyl)amide inhibits the reaction [Vehicle Emissions results in increased expression of VCF2 mRNA] (PMID 28655636)
- [Vehicle Emissions results in increased abundance of Particulate Matter] which affects the expression of VIM mRNA (PMID 30010986)
- 2-methyl-2H-pyrazole-3-carboxylic acid (2-methyl-4-o-tolylazophenyl)amide inhibits the reaction [Vehicle Emissions results in increased expression of VIPR1 mRNA] (PMID 28655636)
- [Vehicle Emissions results in increased abundance of Particulate Matter] which results in decreased expression of VMA22 mRNA (PMID 36877189)
- Oleic Acid promotes the reaction [[Vehicle Emissions results in increased abundance of Particulate Matter] which results in increased expression of VNN1 mRNA] (PMID 31340670)
- [Vehicle Emissions results in increased abundance of Particulate Matter] which results in increased expression of VNN1 mRNA (PMID 31340670)
- 2-methyl-2H-pyrazole-3-carboxylic acid (2-methyl-4-o-tolylazophenyl)amide inhibits the reaction [Vehicle Emissions results in decreased expression of VPS29 mRNA] (PMID 28655636)
- [Vehicle Emissions results in increased abundance of Particulate Matter] which results in increased expression of VPS29 mRNA (PMID 36877189)
- [Vehicle Emissions results in increased abundance of Particulate Matter] which results in increased expression of VPS36 mRNA (PMID 36877189)
- [Vehicle Emissions results in increased abundance of Particulate Matter] which results in decreased expression of VPS53 mRNA (PMID 36877189)
- [Vehicle Emissions results in increased abundance of Particulate Matter] which results in decreased expression of VSIR mRNA (PMID 38156290)
- [[Vehicle Emissions results in increased abundance of Particulate Matter] which co-treated with Allergens] results in increased expression of VSTM1 mRNA (PMID 38851342)
- [[Vehicle Emissions results in decreased abundance of Particulate Matter] which co-treated with Allergens] results in increased expression of VTCN1 mRNA (PMID 38851342)
- [Vehicle Emissions results in increased abundance of Particulate Matter] which affects the expression of WASF1 mRNA (PMID 36877189)
- [Vehicle Emissions results in increased abundance of Particulate Matter] which results in increased expression of WASHC2C mRNA (PMID 36877189)
- 2-methyl-2H-pyrazole-3-carboxylic acid (2-methyl-4-o-tolylazophenyl)amide inhibits the reaction [Vehicle Emissions results in increased expression of WDCP mRNA] (PMID 28655636)
- [Vehicle Emissions results in increased abundance of Particulate Matter] which results in increased expression of WDR20 mRNA (PMID 36877189)
- [Vehicle Emissions results in increased abundance of Particulate Matter] which results in increased expression of WDR74 mRNA (PMID 36877189)
- [Vehicle Emissions results in increased abundance of Particulate Matter] which results in increased expression of WDR83 mRNA (PMID 36877189)
- [Vehicle Emissions results in increased abundance of Particulate Matter] which results in decreased expression of WIZ mRNA (PMID 36877189)
- [Vehicle Emissions results in increased abundance of Particulate Matter] which results in increased expression of WNK1 mRNA (PMID 36877189)
- [[Vehicle Emissions results in increased abundance of Particulate Matter] which co-treated with Allergens] results in increased expression of WNT5A mRNA (PMID 38851342)
